Unassigned in Escherichia coli O111:H- str. 11128
Subsystem of iECO111_1330, a genome-scale metabolic model of Escherichia coli O111:H- str. 11128. It holds 27 reactions and 34 genes.

- Trans-Aconitate <-> Cis-Aconitate in the cytosol. Aconitate isomerase (spontaneous) (EC 5.3.3.7), spontaneous (no gene). Rhea 17266, 17268; KEGG R02244; MetaNetX MNXR95382.
- Trans-Aconitate + S-Adenosyl-L-methionine -> E-3-carboxy-2-pentenedioate 6-methyl ester + S-Adenosyl-L-homocysteine in the cytosol. Trans-aconitate methyltransferase (EC 2.1.1.144), encoded by tam. Rhea 14971, 14970; KEGG R05763; MetaNetX MNXR95383.
- Applipoprotein + Phosphatidylethanolamine (dihexadecanoyl, n-C16:0) -> 2-Acyl-sn-glycero-3-phosphoethanolamine (n-C16:0) + Lipoprotein in the periplasm. Apolipoprotein N-acyltransferase (phosphatidylethanolamine, periplasm), encoded by lnt and lpp. MetaNetX MNXR95782.
- Applipoprotein + Phosphatidylglycerol (dihexadecanoyl, n-C16:0) -> 2-Acyl-sn-glycero-3-phosphoglycerol (n-C16:0) + Lipoprotein in the periplasm. Apolipoprotein N-acyltransferase (phosphatidylglycerol, periplasm), encoded by lnt and lpp. MetaNetX MNXR95784.
- ATP + CO2 + Ammonium <-> ADP + Carbamoyl phosphate + 2 H+ in the cytosol. Carbamate kinase (EC 2.7.2.2), encoded by ybcF or yahI or yqeA. Rhea 10154, 10152; KEGG R00150; MetaNetX MNXR96482.
- Choline + Nicotinamide adenine dinucleotide -> Betaine aldehyde + H+ + Nicotinamide adenine dinucleotide - reduced in the cytosol. Choline dehydrogenase (EC 1.1.1.1), encoded by betA. Rhea 33054, 33052; KEGG R08557; MetaNetX MNXR96697.
- Betaine aldehyde + H2O + Nicotinamide adenine dinucleotide -> Glycine betaine + 2 H+ + Nicotinamide adenine dinucleotide - reduced in the cytosol. Betaine-aldehyde dehydrogenase (EC 1.2.1.8), encoded by betB. Rhea 15305, 15306; KEGG R02565; MetaNetX MNXR96237.
- Betaine aldehyde + H2O + Nicotinamide adenine dinucleotide phosphate -> Glycine betaine + 2 H+ + Nicotinamide adenine dinucleotide phosphate - reduced in the cytosol. Betaine-aldehyde dehydrogenase (EC 1.2.1.8), encoded by betB. Rhea 30070, 30069; KEGG R02566; MetaNetX MNXR96238.
- Hydrogen cyanide + Thiosulfate -> H+ + Sulfite + Thiocyanate in the cytosol. Cyanide sulfurtransferase (EC 2.8.1.1), encoded by glpE. Rhea 16883, 16884; KEGG R01931; MetaNetX MNXR138187.
- Periplasmic protein disulfide isomerase I (reduced) [periplasm] + Ubiquinone-8 [cytosol] -> Periplasmic protein disulfide isomerase I (oxidized) [periplasm] + Ubiquinol-8 [cytosol]. DsbA protein reoxidation reaction (aerobic), encoded by dsbA and dsbB. MetaNetX MNXR97791.
- Periplasmic protein disulfide isomerase I (reduced) [periplasm] + Menaquinone 8 [cytosol] -> Periplasmic protein disulfide isomerase I (oxidized) [periplasm] + Menaquinol 8 [cytosol]. DsbA protein reoxidation reaction (anaerobic), encoded by dsbA and dsbB. MetaNetX MNXR97792.
- Protein disulfide isomerase II (oxidized) + 2 Reduced glutathione -> Protein disulfide isomerase II (reduced) + Oxidized glutathione in the periplasm. DsbC:glutathione thiotransferase, encoded by dsbC. MetaNetX MNXR97793.
- Fused thiol:disulfide interchange protein (oxidized) + Reduced thioredoxin -> Fused thiol:disulfide interchange protein (reduced) + Oxidized thioredoxin in the cytosol. DsbD reductase, encoded by (dipZ and trxC) or (dipZ and trxA). MetaNetX MNXR97794.
- Periplasmic disulfide isomerase/thiol-disulphide oxidase (oxidized) + 2 Reduced glutathione -> Periplasmic disulfide isomerase/thiol-disulphide oxidase (reduced) + Oxidized glutathione in the periplasm. DsbG:glutathione thiotransferase, encoded by dsbG. MetaNetX MNXR97795.
- 2 Flavodoxin semi oxidized + Nicotinamide adenine dinucleotide phosphate - reduced -> 2 Flavodoxin reduced + H+ + Nicotinamide adenine dinucleotide phosphate in the cytosol. Flavodoxin reductase (NADPH), encoded by (fldA and fpr) or (fldB and fpr). MetaNetX MNXR99599.
- 2 Hydrogen peroxide -> 2 H2O + O2 in the cytosol. Catalase (EC 1.11.1.21, 1.11.1.6), encoded by katE or katG. Rhea 20309, 20310; KEGG R00009; MetaNetX MNXR96455. Closed in the default model.
- Glutaredoxin (oxidized) + 2 Reduced glutathione -> Glutaredoxin (reduced) + Oxidized glutathione in the cytosol. Glutaredoxin reductase (EC 1.8.4.2), encoded by grxB or grxC or ydhD or grxA. MetaNetX MNXR100431.
- 2 Reduced glutathione + Hydrogen peroxide -> Oxidized glutathione + 2 H2O in the cytosol. Glutathione peridoxase (EC 1.11.1.9), encoded by btuE. Rhea 16833, 16836; KEGG R00274; MetaNetX MNXR100446.
- CO2 + H2O <-> H+ + Bicarbonate in the cytosol. HCO3 equilibration reaction (EC 4.2.1.1), encoded by can or cynT. Rhea 10749, 10748; KEGG R10092, R00132; MetaNetX MNXR100482.
- Oxalureate + Phosphate -> Carbamoyl phosphate + Oxamate in the cytosol. Oxamate transcarbamoylase (EC 2.1.3.5), no gene assigned. Rhea 22986, 22985; KEGG R02937; MetaNetX MNXR102236.
- H2O + Phosphonate -> Hydrogen + Phosphate in the periplasm. Phosphonate hydrogenase (periplasm), encoded by phoA. Rhea 29453, 29454; MetaNetX MNXR103149.
- ATP + H2O + Selenide -> AMP + Phosphate + Selenophosphate in the cytosol. Selenophosphate synthase (EC 2.7.9.3), encoded by selD. Rhea 18740, 18739; KEGG R03595; MetaNetX MNXR104322.
- 2 H+ + 2 Superoxide anion -> Hydrogen peroxide + O2 in the cytosol. Superoxide dismutase (EC 1.15.1.1), encoded by sodA or sodB. Rhea 20696, 20699; KEGG R00275; MetaNetX MNXR104498. Closed in the default model.
- 2 H+ + 2 Superoxide anion -> Hydrogen peroxide + O2 in the periplasm. Superoxide dismutase (EC 1.15.1.1), encoded by sodC. Rhea 20696, 20699; KEGG R00275; MetaNetX MNXR104498. Closed in the default model.
- Hydrogen peroxide + Reduced thioredoxin -> 2 H2O + Oxidized thioredoxin in the cytosol. Hydrogen peroxide reductase (thioredoxin) (EC 1.11.1.15, 1.11.1.16), encoded by (bcp and trxA) or (bcp and trxC) or btuE. MetaNetX MNXR104815.
- 2 H2O + O2 + Urate -> Allantoin + CO2 + Hydrogen peroxide in the cytosol. Uricase (EC 1.7.3.3), no gene assigned. Rhea 30654, 30652; MetaNetX MNXR105159.
- Flavodoxin (oxidized) - obsolete + H+ + Nicotinamide adenine dinucleotide phosphate - reduced -> Flavodoxin (reduced) - obsolete + Nicotinamide adenine dinucleotide phosphate in the cytosol. Flavodoxin reductase (NADPH) (EC 1.19.1.1), encoded by (fldA and fpr) or (fldB and fpr). KEGG R11485; MetaNetX MNXR99598.

Genes: tam, lnt, lpp, ybcF, yahI, yqeA, betA, glpE, dsbA, dsbB, dsbC, betB, dipZ, trxC, trxA, dsbG, fldA, fpr, fldB, katE, katG, grxB, grxC, ydhD, grxA, btuE, can, cynT, phoA, selD, sodA, sodB, sodC, bcp